Text mining of the figure suggests these Homo sapiens genes: ANGPT2, VPS51, ARRB2, RELA, SYT1, GORASP1, WNK1, CD40, ARHGEF7, ASCC1, H3P40, PTGS2

Caption: Proposed pathway for ANG II-induced activation of COX-2 protein synthesis in RASMC: 1) ANG II interacts with its receptor, producing activation of its respective G protein (presumably Gq); 2) phosphorylation of the receptor occurs and attracts the β-arrestin complex to the receptor; 3) the receptor-arrestin-NF-κB-activated complex is directed to early endosomes after release of phosphorylated IκBα; 4) the endosomal complex migrates to the nuclear area, where, through the putative β-arrestin-1 nuclear localization sequence (), the complex binds to the nuclear membrane; and 5) p50/65 enters the nucleus, binds to the NF-κB consensus sequence on prostaglandin-endoperoxide synthase-2 (PTGS-2), and initiates transcription for the COX-2 protein. Targets of inhibition by Ro-106-9920, parthenolide, and curcumin are indicated.
Paper: Angiotensin II activates NF-κB through AT1A receptor recruitment of β-arrestin in cultured rat vascular smooth muscle cells. Thomas A. Morinelli, et al. Am J Physiol Cell Physiol. 2013 Jun 15;304(12):C1176-C1186. PMC3680646, F9
Pathway figure: Angiotensin II activates NFKB through AT1A receptor recruitment of Beta-arrestin in cultured rat vascular smooth muscle cells
